EC 2.1.1.17: phosphatidylethanolamine N-methyltransferase (BRENDA) (part 1 of 3)
Reaction: S-adenosyl-L-methionine + phosphatidylethanolamine = S-adenosyl-L-homocysteine + phosphatidyl-N-methylethanolamine
Class: Transferases > Transferring one-carbon groups > Methyltransferases
Synonyms: lipid methyl transferase, LMTase, methyltransferase, phosphatidylethanolamine, PE N-MTase, PE-NMT, PEMT, PEMT shorter isoform, phosphatidylethanolamine methyltransferase, phosphatidylethanolamine N-methyltransferase, phosphatidylethanolamine-N-methylase, phosphatidylethanolamine-N-methyltransferase, phosphatidylethanolamine-S-adenosylmethionine methyltransferase, phospholipid N-methyltransferase, PmtA, PmtX1, PmtX3
BRENDA pathways: phosphatidylethanolamine bioynthesis
KEGG pathways: Biosynthesis of secondary metabolites; Glycerophospholipid metabolism
MetaCyc pathways: phosphatidylcholine biosynthesis III; phosphatidylcholine biosynthesis IV; phosphatidylcholine biosynthesis V

Ridgway, N.D.; Vance, D.E. Phosphatidylethanolamine N-methyltransferase from rat liver (1992), Methods Enzymol., 209, 366-374.
Organisms: Rattus norvegicus
Substrates and products: 2 S-adenosyl-L-methionine + phosphatidyl-N-methylethanolamine -> 2 S-adenosyl-L-homocysteine + phosphatidylcholine (ordered bi-bi mechanism); S-adenosyl-L-homocysteine + phosphatidyl-N-methylethanolamine -> S-adenosyl-L-methionine + phosphatidylethanolamin; S-adenosyl-L-methionine + phosphatidyl-N-methylethanolamine -> S-adenosyl-L-homocysteine + phosphatidyl-N,N-dimethylethanolamine (ordered bi-bi mechanism); S-adenosyl-L-methionine + phosphatidylethanolamine -> S-adenosyl-L-homocysteine + phosphatidyl-N-methylethanolamine (transfer of three methyl groups to the amino head group of phosphatidylethanolamine)
Inhibitors (-): phosphatidylethanolamine, monomethyl-phosphatidylethanolamine and dimethyl-phosphatidylethanolamine compete for a common active site; S-adenosylhomocysteine
Ki: 0.0049 mM for S-adenosyl-L-homocysteine (reaction with phosphatidyl-N-monomethylethanolamine); 0.0067 mM for S-adenosyl-L-homocysteine (reaction with phosphatidyl-N,N-dimethylethanolamine); 0.0739 mM for S-adenosylhomocysteine (reaction with phosphatidyl-N-dimethylethanolamine)
KM: 0.016 mM for S-adenosylmethionine (reaction with phosphatidyl-N,N-dimethylethanolamine); 0.022 mM for S-adenosylmethionine (reaction with phosphatidyl-N-monomethylethanolamine); 0.08 mM for phosphatidyl-N-methylethanolamine; 0.45 mM for phosphatidyl-N,N-dimethylethanolamine
Specific activity: 0.63 µmol/min/mg (activity with phosphatidylethanolamine); 3.75 µmol/min/mg (activity with phosphatidyl-N-monomethylethanolamine); 8.59 µmol/min/mg (activity with phosphatidyl-N,N-dimethyl-ethanolamine)
Localisation: endoplasmic reticulum; microsome
Source tissue: liver
Subunits: monomer (1 * 18300, SDS-PAGE)
Molecular weight: 18300 Da (1 * 18300, SDS-PAGE)
pH optimum: activity increases in nearly a linear fashion between pH 6.0 and 9.5

Vance, D.E.; Schneider, W.J. Conversion of phosphatidylethanolamine to phosphatidylcholine (1981), Methods Enzymol., 71, 581-588.
Organisms: Rattus norvegicus
Substrates and products: S-adenosyl-L-methionine + phosphatidylethanolamine -> S-adenosyl-L-homocysteine + phosphatidyl-N-methylethanolamine
Localisation: endoplasmic reticulum
Source tissue: liver
Storage: 2°C, 30% of the activity is lost after 12 h

Gaynor, P.M.; Carman, G.M. Phosphatidylethanolamine methyltransferase and phospholipid methyltransferase activities from Saccharomyces cerevisiae. Enzymological and kinetic properties (1990), Biochim. Biophys. Acta, 1045, 156-163.
Organisms: Saccharomyces cerevisiae
Substrates and products: 2 S-adenosyl-L-methionine + phosphatidyl-N-methylethanolamine -> 2 S-adenosyl-L-homocysteine + phosphatidylcholine (the transfer of a methyl group to phosphatidyl-N-methylethanolamine and phosphatidyl-N,N-dimethylethanolamine is catalyzed by a second enzyme); S-adenosyl-L-methionine + phosphatidyl-N-methylethanolamine -> S-adenosyl-L-homocysteine + phosphatidyl-N,N-dimethylethanolamine (the transfer of a methyl group to phosphatidyl-N-methylethanolamine and phosphatidyl-N,N-dimethylethanolamine is catalyzed by a second enzyme); S-adenosyl-L-methionine + phosphatidylethanolamine -> S-adenosyl-L-homocysteine + phosphatidyl-N-methylethanolamine (the transfer of a methyl group to monomethyl-N-phosphatidylcholine and dimethyl-N,N-phosphatidylcholine is catalyzed by a second enzyme)
Inhibitors (-): HgCl2 (1 mM, about 90% inhibition); PCMB (1 mM, about 90% inhibition); S-adenosylhomocysteine
Ki: 0.012 mM for S-adenosyl-L-homocysteine (inhibition with respect to S-adenosylmethionine); 0.17 mM for S-adenosyl-L-homocysteine (inhibition with respect to phosphatidylethanolamine)
KM: 0.057 mM for phosphatidylethanolamine; 0.11 mM for S-adenosylmethionine
Localisation: membrane (associated to)
pH optimum: 9
Temperature optimum: 40 °C

Pajares, M.A.; Villalba, M.; Mato, J.M. Purification of phospholipid methyltransferase from rat liver microsomal fraction (1986), Biochem. J., 237, 699-705.
Organisms: Rattus norvegicus
Substrates and products: 2 S-adenosyl-L-methionine + phosphatidyl-N-methylethanolamine -> 2 S-adenosyl-L-homocysteine + phosphatidylcholine; S-adenosyl-L-methionine + phosphatidyl-N-methylethanolamine -> S-adenosyl-L-homocysteine + phosphatidyl-N,N-dimethylethanolamine; S-adenosyl-L-methionine + phosphatidylethanolamine -> S-adenosyl-L-homocysteine + phosphatidyl-N-methylethanolamine
Specific activity: 0.273 µmol/min/mg
Localisation: microsome
Source tissue: liver
Post-translational modification: phosphoprotein (the dimeric enzyme form can be phosphorylated by cyclic AMP-dependent protein kinase)
Subunits: dimer (1 * 25000, enzyme can exist as monomer and as dimer, SDS-PAGE); monomer (1 * 25000, enzyme can exist as monomer and as dimer, SDS-PAGE)
Molecular weight: 25000 Da (1 * 25000, enzyme can exist as monomer and as dimer, SDS-PAGE)

McBride, K.; Furness, L.M.; Gibbons, W.A. Lipid methyltransferase: purification and structure (1987), Biochem. Soc. Trans., 15, 924-925.
Organisms: Rattus norvegicus
Substrates and products: S-adenosyl-L-methionine + phosphatidylethanolamine -> S-adenosyl-L-homocysteine + phosphatidyl-N-methylethanolamine
Localisation: microsome
Source tissue: liver
Subunits: tetramer (alphaxbetay, x * 50000 + y * 50000, SDS-PAGE)
Molecular weight: 50000 Da (alphaxbetay, x * 50000 + y * 50000, SDS-PAGE); 200000 Da (gel filtration)

Fonteh, A.N.; Gibbons, W.A. Solubilization and purification of lipid methyltransferase (1990), Biochem. Soc. Trans., 18, 266-267.
Organisms: Rattus norvegicus
Substrates and products: 2 S-adenosyl-L-methionine + phosphatidyl-N-methylethanolamine -> 2 S-adenosyl-L-homocysteine + phosphatidylcholine; S-adenosyl-L-methionine + phosphatidyl-N-methylethanolamine -> S-adenosyl-L-homocysteine + phosphatidyl-N,N-dimethylethanolamine; S-adenosyl-L-methionine + phosphatidylethanolamine -> S-adenosyl-L-homocysteine + phosphatidyl-N-methylethanolamine
Localisation: endoplasmic reticulum
Source tissue: liver
Subunits: the catalytic subunit of 15000-18000 Da exists in the native form as a complex of approximately 200000 Da in association with other membrane-bound proteins and lipids

Varela, I.; Merida, I.; Pajares, M.; Villalba, M.; Mato, J.M. Activation of partially purified rat liver lipid methyltransferase by phosphorylation (1984), Biochem. Biophys. Res. Commun., 122, 1065-1070.
Organisms: Rattus norvegicus
Substrates and products: S-adenosyl-L-methionine + phosphatidylethanolamine -> S-adenosyl-L-homocysteine + phosphatidyl-N-methylethanolamine
Source tissue: liver
Post-translational modification: phosphoprotein (the enzyme can be converted by cyclic AMP dependent protein kinase from a low activity dephosphorylated enzyme form to a high activity phosphorylated form)

Ridgway, N.D.; Vance, D.E. Kinetic mechanism of phosphatidylethanolamine N-methyltransferase (1988), J. Biol. Chem., 263, 16864-16871.
Organisms: Rattus norvegicus
Substrates and products: 2 S-adenosyl-L-methionine + phosphatidyl-N-methylethanolamine -> 2 S-adenosyl-L-homocysteine + phosphatidylcholine (phospholipid substrates and products are the first to bind and the last to dissociate from the active site); 2 S-adenosyl-L-methionine + phosphatidyl-N-methylethanolamine -> 2 S-adenosyl-L-homocysteine + phosphatidylcholine (ordered bi-bi mechanism); S-adenosyl-L-homocysteine + phosphatidyl-N-methylethanolamine -> S-adenosyl-L-methionine + phosphatidylethanolamin; S-adenosyl-L-methionine + phosphatidyl-N-methylethanolamine -> S-adenosyl-L-homocysteine + phosphatidyl-N,N-dimethylethanolamine (phospholipid substrates and products are the first to bind and the last to dissociate from the active site); S-adenosyl-L-methionine + phosphatidyl-N-methylethanolamine -> S-adenosyl-L-homocysteine + phosphatidyl-N,N-dimethylethanolamine (ordered bi-bi mechanism); S-adenosyl-L-methionine + phosphatidylethanolamine -> S-adenosyl-L-homocysteine + phosphatidyl-N-methylethanolamine
Inhibitors (-): phosphatidylethanolamine, monomethyl-phosphatidylethanolamine and dimethyl-phosphatidylethanolamine compete for a common active site; S-adenosyl-L-homocysteine
Ki: 0.138 mM for S-adenosyl-L-homocysteine (reaction with phosphatidyl-N-monomethylethanolamine); 0.2775 mM for S-adenosyl-L-homocysteine (reaction with phosphatidylethanolamine)
KM: 0.0136 mM for S-adenosylmethionine (reaction with phosphatidyl-N,N-dimethylethanolamine); 0.0296 mM for S-adenosylmethionine (reaction with phosphatidylethanolamine); 0.0397 mM for S-adenosylmethionine (reaction with phosphatidyl-N-monomethylethanolamine); 0.74 mM for phosphatidyl-N-methylethanolamine; 2.12 mM for phosphatidyl-N,N-dimethylethanolamine; 5 mM for phosphatidylethanolamine
Source tissue: liver

Prasad, C.; Edwards, R.M. Synthesis of phosphatidylcholine from phosphatidylethanolamine by at least two methyltransferases in rat pituitary extracts (1981), J. Biol. Chem., 256, 13000-13003.
Organisms: Rattus norvegicus
Substrates and products: 2 S-adenosyl-L-methionine + phosphatidyl-N-methylethanolamine -> 2 S-adenosyl-L-homocysteine + phosphatidylcholine (the transfer of a methyl group to phosphatidyl-N-methylethanolamine and phosphatidyl-N,N-dimethylethanolamine is catalyzed by a second enzyme); S-adenosyl-L-methionine + phosphatidyl-N-methylethanolamine -> S-adenosyl-L-homocysteine + phosphatidyl-N,N-dimethylethanolamine (the transfer of a methyl group to phosphatidyl-N-methylethanolamine and phosphatidyl-N,N-dimethylethanolamine is catalyzed by a second enzyme); S-adenosyl-L-methionine + phosphatidylethanolamine -> S-adenosyl-L-homocysteine + phosphatidyl-N-methylethanolamine (the transfer of a methyl group to monomethyl-N-phosphatidylcholine and dimethyl-N,N-phosphatidylcholine is catalyzed by a second enzyme)
KM: 0.0067 mM for S-adenosylmethionine
Localisation: membrane (loosely bound to membrane)
Source tissue: pituitary gland
pH optimum: 6.5 (and a second optimum at pH 9.5); 9.5 (and a second optimum at pH 9.5)

Dudeja, P.K.; Foster, E.S.; Brasitus, T.A. Synthesis of phosphatidylcholine by two distinct methyltransferases in rat colonic brush-border membranes: evidence for extrinsic and intrinsic membrane activities (1986), Biochim. Biophys. Acta, 875, 493-500.
Organisms: Rattus norvegicus
Substrates and products: 2 S-adenosyl-L-methionine + phosphatidyl-N-methylethanolamine -> 2 S-adenosyl-L-homocysteine + phosphatidylcholine (the transfer of a methyl group to phosphatidyl-N-methylethanolamine and phosphatidyl-N,N-dimethylethanolamine is catalyzed by a second enzyme); S-adenosyl-L-methionine + phosphatidyl-N-methylethanolamine -> S-adenosyl-L-homocysteine + phosphatidyl-N,N-dimethylethanolamine (the transfer of a methyl group to phosphatidyl-N-methylethanolamine and phosphatidyl-N,N-dimethylethanolamine is catalyzed by a second enzyme); S-adenosyl-L-methionine + phosphatidylethanolamine -> S-adenosyl-L-homocysteine + phosphatidyl-N-methylethanolamine (the transfer of a methyl group to monomethyl-N-phosphatidylcholine and dimethyl-N,N-phosphatidylcholine is catalyzed by a second enzyme)
KM: 0.11 mM for S-adenosylmethionine
Localisation: brush border
Source tissue: colon
pH optimum: 8
Stability: 20% loss of activity after trypsin treatment, 0.001 mg trypsin per 0.05 mg membrane protein

Ridgway, N.D.; Vance, D.E. Purification of phosphatidylethanolamine N-methyltransferase from rat liver (1987), J. Biol. Chem., 262, 17231-17239.
Organisms: Rattus norvegicus
Substrates and products: 2 S-adenosyl-L-methionine + phosphatidyl-N-methylethanolamine -> 2 S-adenosyl-L-homocysteine + phosphatidylcholine; S-adenosyl-L-methionine + phosphatidyl-N-methylethanolamine -> S-adenosyl-L-homocysteine + phosphatidyl-N,N-dimethylethanolamine; S-adenosyl-L-methionine + phosphatidylethanolamine -> S-adenosyl-L-homocysteine + phosphatidyl-N-methylethanolamine
Localisation: membrane; microsome
Source tissue: liver
Subunits: 18300, SDS-PAGE
Molecular weight: 18300 Da (18300, SDS-PAGE)
pH optimum: 10 (methylation of phosphatidylethanolamine, phosphatidyl-N-monomethylethanolamine and phosphatidyl-N,N-dimethylethanolamine)

Tahara, Y.; Ogawa, Y.; Sakakibara, T.; Yamada, Y. Purification and characterization of phosphatidylethanolamine N-methyltransferase from Zymomonas mobilis (1987), Agric. Biol. Chem., 51, 1425-1430.
Organisms: Zymomonas mobilis
Natural substrates and products: S-adenosyl-L-methionine + phosphatidyl-N,N-dimethylethanolamine -> S-adenosyl-L-homocysteine + phosphatidylcholine; S-adenosyl-L-methionine + phosphatidyl-N-methylethanolamine -> S-adenosyl-L-homocysteine + phosphatidyl-N,N-dimethylethanolamine; S-adenosyl-L-methionine + phosphatidylethanolamine -> S-adenosyl-L-homocysteine + phosphatidyl-N-methylethanolamine (the first-step methylation from phosphatidylethanolamine to phosphatidylcholine is rate-limiting)
Substrates and products: S-adenosyl-L-homocysteine + phosphatidyl-N-methylethanolamine -> S-adenosyl-L-methionine + phosphatidylethanolamin; S-adenosyl-L-methionine + phosphatidylethanolamine -> S-adenosyl-L-homocysteine + phosphatidyl-N-methylethanolamine
Activators (+): L-Cys (enhances activity, optimal concentration 10 mM); Triton X-100 (enhances activity, optimal concentration 0.04%)
Inhibitors (-): S-adenosylhomocysteine (competitive with respect to S-adenosylmethionine)
Ki: 0.0048 mM for S-adenosyl-L-homocysteine (towards phosphatidyl-N,N-dimethylethanolamine); 0.0087 mM for S-adenosyl-L-homocysteine (towards phosphatidyl-N-monomethylethanolamine); 0.0118 mM for S-adenosyl-L-homocysteine (towards phosphatidylethanolamine)
KM: 0.0019 mM for S-adenosylmethionine (reaction with phosphatidyl-N-monomethylethanolamine); 0.0036 mM for S-adenosylmethionine (reaction with phosphatidylethanolamine); 0.0039 mM for S-adenosylmethionine (phosphatidyl-N,N-dimethylethanolamine); 0.0175 mM for phosphatidyl-N-methylethanolamine; 0.0336 mM for phosphatidylethanolamine; 0.0405 mM for phosphatidyl-N-methylethanolamine
Subunits: trimer (3 * 42000, SDS-PAGE)
Molecular weight: 42000 Da (3 * 42000, SDS-PAGE); 120000 Da (gel filtration)
pH optimum: 8.5

Tahara, Y.; Ogawa, Y.; Sakakibara, T.; Yamada, Y. Phosphatidylethanolamine N-methyltransferase from Zymomonas mobilis: purification and characterization (1986), Agric. Biol. Chem., 50, 257-259.
Organisms: Zymomonas mobilis
Natural substrates and products: S-adenosyl-L-methionine + phosphatidylethanolamine -> S-adenosyl-L-homocysteine + phosphatidyl-N-methylethanolamine (the first-step methylation from phosphatidylethanolamine to phosphatidylcholine is rate-limiting)
Substrates and products: S-adenosyl-L-homocysteine + phosphatidyl-N-methylethanolamine -> S-adenosyl-L-methionine + phosphatidylethanolamin; S-adenosyl-L-methionine + phosphatidylethanolamine -> S-adenosyl-L-homocysteine + phosphatidyl-N-methylethanolamine
Activators (+): L-Cys (enhances activity, optimal concentration 10 mM); Triton X-100 (enhances activity, optimal concentration 0.04%)
Inhibitors (-): S-adenosylhomocysteine (competitive with respect to S-adenosylmethionine)
Ki: 0.0048 mM for S-adenosyl-L-homocysteine (towards phosphatidyl-N,N-dimethylethanolamine); 0.0087 mM for S-adenosyl-L-homocysteine (towards phosphatidyl-N-monomethylethanolamine); 0.0118 mM for S-adenosyl-L-homocysteine (towards phosphatidylethanolamine)
KM: 0.0019 mM for S-adenosylmethionine (reaction with phosphatidyl-N-monomethylethanolamine); 0.0036 mM for S-adenosylmethionine (reaction with phosphatidylethanolamine); 0.0039 mM for S-adenosylmethionine (phosphatidyl-N,N-dimethylethanolamine); 0.0175 mM for phosphatidyl-N-methylethanolamine; 0.0336 mM for phosphatidylethanolamine; 0.0405 mM for phosphatidyl-N-methylethanolamine
Subunits: trimer (3 * 42000, SDS-PAGE)
Molecular weight: 42000 Da (3 * 42000, SDS-PAGE); 120000 Da (gel filtration)
pH optimum: 8.5

Makishima, F.; Toyoshima, S.; Osawa, T. Partial purification and characterization of phospholipid N-methyltransferases from murine thymocyte microsomes (1985), Arch. Biochem. Biophys., 238, 315-324.
Organisms: Mus musculus
Substrates and products: 2 S-adenosyl-L-methionine + phosphatidyl-N-methylethanolamine -> 2 S-adenosyl-L-homocysteine + phosphatidylcholine (the transfer of a methyl group to phosphatidyl-N-methylethanolamine and phosphatidyl-N,N-dimethylethanolamine is catalyzed by a second enzyme); S-adenosyl-L-methionine + phosphatidyl-N-methylethanolamine -> S-adenosyl-L-homocysteine + phosphatidyl-N,N-dimethylethanolamine (the transfer of a methyl group to phosphatidyl-N-methylethanolamine and phosphatidyl-N,N-dimethylethanolamine is catalyzed by a second enzyme); S-adenosyl-L-methionine + phosphatidylethanolamine -> S-adenosyl-L-homocysteine + phosphatidyl-N-methylethanolamine (the transfer of a methyl group to monomethyl-N-phosphatidylcholine and dimethyl-N,N-phosphatidylcholine is catalyzed by a second enzyme)
Metals and ions: Ca2+ (1 mM, increases activity); Mg2+ (10 mM, increases activity)
Inhibitors (-): S-adenosylhomocysteine
KM: 0.02 mM for S-adenosyl-L-methionine
Localisation: plasma membrane
Source tissue: thymocyte
pH optimum: 9
Purification: partial

Morgan, T.E. Isolation and characterization of lipid N-methyltransferase from dog lung (1969), Biochim. Biophys. Acta, 178, 21-34.
Organisms: Canis sp.
Substrates and products: S-adenosyl-L-methionine + phosphatidylethanolamine -> S-adenosyl-L-homocysteine + phosphatidyl-N-methylethanolamine
Metals and ions: Mg2+ (activates)
Inhibitors (-): HgCl2; NEM; PCMB
Localisation: microsome
Source tissue: lung
Thermal stability: 50 °C (30 min, complete loss of activity)

Vance, D.E.; Walkey, C.J.; Cui, Z. Phosphatidylethanolamine N-methyltransferase from liver (1997), Biochim. Biophys. Acta, 1348, 142-150.
Organisms: Rattus norvegicus
Protein: 2 forms of enzyme: PEMT1 and PEMT2
Substrates and products: S-adenosyl-L-methionine + phosphatidylethanolamine -> S-adenosyl-L-homocysteine + phosphatidyl-N-methylethanolamine
KM: 0.08 mM for S-adenosylmethionine (with phosphatidyl-N-monomethylethanolamine as substrate)
Localisation: endoplasmic reticulum (enzyme form PEMT1); membrane (mitochondria-associated membrane); mitochondrion (mitochondria associated membrane)
Source tissue: liver
Cloning: PEMT gene encodes enzyme form PEMT1 and PEMT2

Cui, Z.; Shen, Y.J.; Vance, D.E. Inverse correlation between expression of phosphatidylethanolamine N-methyltransferase-2 and growth rate of perinatal rat livers (1997), Biochim. Biophys. Acta, 1346, 10-16.
Organisms: Rattus norvegicus
Substrates and products: S-adenosyl-L-methionine + phosphatidylethanolamine -> S-adenosyl-L-homocysteine + phosphatidyl-N-methylethanolamine
Localisation: membrane (enzyme form PEMT2)
Source tissue: hepatocyte (high level of activity is expressed in defined extranuclear regions); liver (in prenatal livers enzyme form PEMT2 is completely absent, high level of PEMT2 appears at birth and is sustained throughout adult life)

Nishimaki-Mogami, T.; Suzuki, K.; Takahashi, A. The role of phosphatidylethanolamine methylation in the secretion of very low density lipoproteins by cultured rat hepatocytes: rapid inhibition of phosphatidylethanolamine methylation by bezafibrate increases the density of apolipoprotein B48-containing lipoproteins (1996), Biochim. Biophys. Acta, 1304, 21-31.
Organisms: Rattus norvegicus
Natural substrates and products: S-adenosyl-L-methionine + phosphatidylethanolamine -> S-adenosyl-L-homocysteine + phosphatidyl-N-methylethanolamine (methylation of phosphatidylethanolamine may play a role in very low density lipoprotein secretion)
Substrates and products: S-adenosyl-L-methionine + phosphatidylethanolamine -> S-adenosyl-L-homocysteine + phosphatidyl-N-methylethanolamine
Inhibitors (-): bezafibrate (potent inhibitor of methylation of phosphoethanolamine); Clofibric acid (potent inhibitor of methylation of phosphoethanolamine)

Shields, D.J.; Lehner, R.; Agellon, L.B.; Vance, D.E. Membrane topography of human phosphatidylethanolamine N-methyltransferase (2003), J. Biol. Chem., 278, 2956-2962.
Organisms: Homo sapiens
Substrates and products: S-adenosyl-L-methionine + phosphatidylethanolamine -> S-adenosyl-L-homocysteine + phosphatidyl-N-methylethanolamine
Localisation: endoplasmic reticulum; membrane; membrane (topographical model: 4 transmembrane regions span the membrane such that both the N and C termini of the enzyme are localized external to the ER. Two hydrophilic connecting loops protrude into the luminal face of the microsomes whereas a corresponding loop protrudes on the cytosolic side remains proximate to the membrane); membrane (mitochondria-associated membrane); mitochondrion; mitochondrion (mitochondria associated membrane)
Source tissue: liver
Subunits: x * 22000, SDS-PAGE, epitope-tagged protein; membrane protein, four transmembrane regions, topographical model
Molecular weight: 22000 Da (x * 22000, SDS-PAGE, epitope-tagged protein)

Tessitore, L.; Dianzani, I.; Cui, Z.; Vance, D.E. Diminished expression of phosphatidylethanolamine N-methyltransferase 2 during hepatocarcinogenesis (1999), Biochem. J., 337, 23-27.
Organisms: Rattus norvegicus
Natural substrates and products: S-adenosyl-L-methionine + phosphatidylethanolamine -> S-adenosyl-L-homocysteine + phosphatidyl-N-methylethanolamine (possible role of PEMT2 in the suppression of liver proliferation, and perhaps in hepatic carcinogenesis)
Substrates and products: S-adenosyl-L-methionine + phosphatidylethanolamine -> S-adenosyl-L-homocysteine + phosphatidyl-N-methylethanolamine
Source tissue: liver (normal liver, nodules, advanced nodules and hepatomas. Enzyme form PEMT2 is diminished during liver carcinogenesis)

Tessitore, L.; Cui, Z.; Vance, D.E. Transient inactivation of phosphatidylethanolamine N-methyltransferase-2 and activation of cytidine triphosphate:phosphocholine cytidylyltransferase during non-neoplastic liver growth (1997), Biochem. J., 322, 151-154.
Organisms: Rattus norvegicus
Natural substrates and products: S-adenosyl-L-methionine + phosphatidylethanolamine -> S-adenosyl-L-homocysteine + phosphatidyl-N-methylethanolamine (inactivation of enzyme form PEMT2 may have a role in the regulation of non-neoplastic growth of liver)
Substrates and products: S-adenosyl-L-methionine + phosphatidylethanolamine -> S-adenosyl-L-homocysteine + phosphatidyl-N-methylethanolamine
Source tissue: liver

Waite, K.A.; Vance, D.E. Why expression of phosphatidylethanolamine N-methyltransferase does not rescue Chinese hamster ovary cells that have an impaired CDP-choline pathway (2000), J. Biol. Chem., 275, 21197-21202.
Organisms: Cricetulus griseus
Substrates and products: S-adenosyl-L-methionine + phosphatidylethanolamine -> S-adenosyl-L-homocysteine + phosphatidyl-N-methylethanolamine
Source tissue: ovary cell line (ovary cell line MT58, with impaired CDP-choline pathway caused by a temperature-sensitive mutation in CTP:phosphocholine cytidyltransferase. PEMT2 expression fails to rescue the mutant cell line at 40°C because it does not maintain phosphatidylcholine levels required for cellular replication)

Cui, Z.; Vance, D.E. Expression of phosphatidylethanolamine N-methyltransferase-2 is markedly enhanced in long term choline-deficient rats (1996), J. Biol. Chem., 271, 2839-2843.
Organisms: Rattus norvegicus
Natural substrates and products: S-adenosyl-L-methionine + phosphatidylethanolamine -> S-adenosyl-L-homocysteine + phosphatidyl-N-methylethanolamine (activation of phosphatidylethanolamine methylation at the level of gene expression may be the mechanism by which choline-deficient rats compensate for the lack of dietary choline)
Substrates and products: S-adenosyl-L-methionine + phosphatidylethanolamine -> S-adenosyl-L-homocysteine + phosphatidyl-N-methylethanolamine
Source tissue: liver

Lee, M.W.; Bakovic, M.; Vance, D.E. Overexpression of phosphatidylethanolamine N-methyltransferase 2 in CHO-K1 cells does not attenuate the activity of the CDP-choline pathway for phosphatidylcholine biosynthesis (1996), Biochem. J., 320, 905-910.
Organisms: Cricetulus griseus
Natural substrates and products: S-adenosyl-L-methionine + phosphatidylethanolamine -> S-adenosyl-L-homocysteine + phosphatidyl-N-methylethanolamine (expression of PEMT2 in CHO cells does not down-regulate, but rather enhance, the expression of CTP-phosphocholine cytidylyltransferase)
Substrates and products: S-adenosyl-L-methionine + phosphatidylethanolamine -> S-adenosyl-L-homocysteine + phosphatidyl-N-methylethanolamine
Source tissue: ovary cell line (cells express only a trace amount of phosphatidylethanolamine N-methyltransferase. Transfection of CHO cells, ovary cell line MT58, with PEMT2 cDNA behind the cytomegalovirus promoter result in a series of cell lines that overexpress PEMT2)

Lee, E.S.Y.; Charlton, C.G. 1-Methyl-4-phenyl-pyridinium increases S-adenosyl-L-methionine dependent phospholipid methylation (2001), Pharmacol. Biochem. Behav., 70, 105-114.
Organisms: Rattus norvegicus
Substrates and products: S-adenosyl-L-methionine + phosphatidylethanolamine -> S-adenosyl-L-homocysteine + phosphatidyl-N-methylethanolamine
Activators (+): 1-methyl-4-phenylpyridinium (enhances activity. S-Adenosylmethionine hypermethylation can be involved in the etiology of Parkinsons disease and an increase of phospholipid methylation could be one of the mechanisms by which 1-methyl-4-phenyl-pyridinium causes parkinsonism)
Source tissue: brain; liver

Tessitore, L.; Sesca, E.; Bosco, M.; Vance, D.E. Expression of phosphatidylethanolamine N-methyltransferase in Yoshida ascites hepatoma cells and the livers of host rats (1999), Carcinogenesis, 20, 561-567.
Organisms: Rattus norvegicus
Natural substrates and products: S-adenosyl-L-methionine + phosphatidylethanolamine -> S-adenosyl-L-homocysteine + phosphatidyl-N-methylethanolamine (enzyme form PEMT2 may have a role in the regulation of in vivo hepatoma and hepatocyte cell division as well as hepatocyte cell death by apoptosis)
Substrates and products: S-adenosyl-L-methionine + phosphatidylethanolamine -> S-adenosyl-L-homocysteine + phosphatidyl-N-methylethanolamine
Source tissue: hepatoma cell (enzyme form PEMT2 is absent in hepatoma cells growing exponentially in vivo. Both PEMT2 and mRNA appears when cells enter the stationary phase of tumor growth); liver; Yoshida ascites hepatoma cell line

Guan, Z.Z.; Wang, Y.N.; Xiao, K.Q.; Hu, P.S.; Liu, J.L. Activity of phosphatidylethanolamine-N-methyltransferase in brain affected by Alzheimer's disease (1999), Neurochem. Int., 34, 41-47.
Organisms: Homo sapiens
Natural substrates and products: S-adenosyl-L-methionine + phosphatidylethanolamine -> S-adenosyl-L-homocysteine + phosphatidyl-N-methylethanolamine (a decrease in enzyme activity is observed in the frontal cortex of the brain affected with Alzheimers disease)
Substrates and products: S-adenosyl-L-methionine + phosphatidylethanolamine -> S-adenosyl-L-homocysteine + phosphatidyl-N-methylethanolamine
Activators (+): Tween 20 (stimulates)
Inhibitors (-): Triton X-100
Source tissue: brain (frontal and occipital cortex); brain (a decrease in enzyme activity is observed in the frontal cortex of the brain affected with Alzheimers disease)
pH optimum: 9

Kim, Y.J.; Park, H.S.; Choi, M.U. Detection of cytosolic phosphatidylethanolamine N-methyltransferase in rat brain (1998), J. Biochem. Mol. Biol., 31, 170-176.
Organisms: Rattus norvegicus
Substrates and products: S-adenosyl-L-methionine + phosphatidylethanolamine -> S-adenosyl-L-homocysteine + phosphatidyl-N-methylethanolamine
Metals and ions: Mg2+ (3-5 fold activation of formation of phosphatidylcholine and phosphatidyl N,N-dimethylethanolamine. Synthesis of phosphatidyl N-monomethylethanolamine is not affected)
Localisation: cytosol
Source tissue: brain; liver
pH optimum: 10

Vance, D.E. Phosphatidylethanolamine N-methyltransferase: Unexpected findings from curiosity-driven research (1996), Eur. J. Med. Res., 1, 182-188.
Organisms: Rattus norvegicus
Natural substrates and products: S-adenosyl-L-methionine + phosphatidylethanolamine -> S-adenosyl-L-homocysteine + phosphatidyl-N-methylethanolamine (enzyme form PEMT2 plays an important role in the regulation of hepatocyte cell division and as a liver tumor suppressor)
Substrates and products: S-adenosyl-L-methionine + phosphatidylethanolamine -> S-adenosyl-L-homocysteine + phosphatidyl-N-methylethanolamine
Localisation: membrane (mitochondria-associated membrane); mitochondrion (mitochondria associated membrane)
Source tissue: liver

Roque, M.E.; Giusto, N.M. Phosphatidylethanolamine N-methyltransferase activity in isolated rod outer segments from bovine retina (1995), Exp. Eye Res., 60, 631-643.
Organisms: Bos taurus
Substrates and products: S-adenosyl-L-methionine + phosphatidylethanolamine -> S-adenosyl-L-homocysteine + phosphatidyl-N-methylethanolamine
Metals and ions: Mg2+ (required, maximal activity at 10 mM)
KM: 0.037 mM for S-adenosylmethionine (at pH 8.5); 0.038 mM for S-adenosylmethionine (at pH 10)
Localisation: membrane (intrinsic membrane protein)
Source tissue: retina (rod outer segment)
pH optimum: 8 (at low concentrations of S-adenosylmethionine, 0.01 mM); 10 (at high concentrations of S-adenosylmethionine, 0.2 mM)

Roque, M.E.; Salvador, G.A.; Giusto, N.M. Light activation of phosphatidylethanolamine N-methyltransferase in rod outer segments and its modulation by association states of transducin (1999), Exp. Eye Res., 69, 555-562.
Organisms: Bos taurus
Substrates and products: 2 S-adenosyl-L-methionine + phosphatidyl-N-methylethanolamine -> 2 S-adenosyl-L-homocysteine + phosphatidylcholine; S-adenosyl-L-methionine + phosphatidyl-N-methylethanolamine -> S-adenosyl-L-homocysteine + phosphatidyl-N,N-dimethylethanolamine; S-adenosyl-L-methionine + phosphatidylethanolamine -> S-adenosyl-L-homocysteine + phosphatidyl-N-methylethanolamine
Activators (+): light-activation is mediated by transducin
Source tissue: eye

Tessitore, L.; Sesca, E.; Vance, D.E. Inactivation of phosphatidylethanolamine N-methyltransferase-2 in aflatoxin-induced liver cancer and partial reversion of the neoplastic phenotype by PEMT transfection of hepatoma cells (2000), Int. J. Cancer, 86, 362-367.
Organisms: Rattus norvegicus
Natural substrates and products: S-adenosyl-L-methionine + phosphatidyl-N,N-dimethylethanolamine -> S-adenosyl-L-homocysteine + phosphatidylcholine (the enzyme catalyzes the stepwise methylation of phosphatidylethanolamine to phosphatidylcholine, in addition to the main pathway that synthesizes phosphatidylcholine directly from choline); S-adenosyl-L-methionine + phosphatidyl-N-methylethanolamine -> S-adenosyl-L-homocysteine + phosphatidyl-N,N-dimethylethanolamine (the enzyme catalyzes the stepwise methylation of phosphatidylethanolamine to phosphatidylcholine, in addition to the main pathway that synthesizes phosphatidylcholine directly from choline); S-adenosyl-L-methionine + phosphatidylethanolamine -> S-adenosyl-L-homocysteine + phosphatidyl-N-methylethanolamine (the enzyme catalyzes the stepwise methylation of phosphatidylethanolamine to phosphatidylcholine, in addition to the main pathway that synthesizes phosphatidylcholine directly from choline. Loss of PEMT function may contribute to malignant transformation of hepatocytes)
Substrates and products: 2 S-adenosyl-L-methionine + phosphatidyl-N-methylethanolamine -> 2 S-adenosyl-L-homocysteine + phosphatidylcholine; S-adenosyl-L-methionine + phosphatidyl-N-methylethanolamine -> S-adenosyl-L-homocysteine + phosphatidyl-N,N-dimethylethanolamine; S-adenosyl-L-methionine + phosphatidylethanolamine -> S-adenosyl-L-homocysteine + phosphatidyl-N-methylethanolamine
Source tissue: hepatoma cell (PEMT2 protein decreases in preneoplastic nodules and virtually disappears in hepatocellular carcinoma); liver